Data on one enzyme class from the literature (BRENDA) (part 12 of 17)

Nevo, O.; Many, A.; Xu, J.; Kingdom, J.; Piccoli, E.; Zamudio, S.; Post, M.; Bocking, A.; Todros, T.; Caniggia, I. Placental expression of soluble fms-like tyrosine kinase 1 is increased in singletons and twin pregnancies with intrauterine growth restriction (2008), J. Clin. Endocrinol. Metab., 93, 285-292.
Organisms: Homo sapiens
Source tissue: placenta (expression of sFlt-1 mRNA and protein is significantly increased in intrauterine growth restriction placentas compared with small for gestational age and normal control placentas. sFlt-1 expression levels are also significantly greater in the small intrauterine growth restriction twin placentas from discordant twin pregnancies compared with the normal cotwin. In preeclamptic twins, sFlt-1 expression is increased in only one of the two placentas examined)
Application: medicine (differential sFlt-1 expression in placentas from discordant twins. sFlt-1 expression is increased in severe intrauterine growth restriction placentas with abnormal umbilical artery Doppler of singletons and also in discordant intrauterine growth restriction twins. Reduced placental perfusion may contribute to the increased expression of sFlt-1 in intrauterine growth restriction pregnancies)

Liu, Z.; Hou, P.; Ji, M.; Guan, H.; Studeman, K.; Jensen, K.; Vasko, V.; El-Naggar, A.K.; Xing, M. Highly prevalent genetic alterations in receptor tyrosine kinases and phosphatidylinositol 3-kinase/akt and mitogen-activated protein kinase pathways in anaplastic and follicular thyroid cancers (2008), J. Clin. Endocrinol. Metab., 93, 3106-3116.
Organisms: Homo sapiens
Source tissue: anaplastic thyroid cancer cell (genetic alterations of RTKs are relatively common in anaplastic thyroid cancer cells); follicular thyroid cancer cell (genetic alterations of RTKs are somewhat less common in follicular thyroid cancer cells)
Variants: mutations in RTK genes are uncommon in anaplastic thyroid cancer, but there are genomic copy number gains in many RTK genes with relatively high prevalences in these thyroid cancers. The prevalences of these copy gains are generally higher in anaplastic thyroid cancer than follicular thyroid cancer
Application: drug development (genetically altered RTKs and their coupled PI3K/Akt and MAPK pathways may play an extensive role in the tumorigenesis and aggressiveness of anaplastic thyroid cancer, thus specific genotype-based targeting at these signaling pathways may be an effective therapeutic strategy for anaplastic thyroid cancer)

Brantley-Sieders, D.M.; Zhuang, G.; Hicks, D.; Fang, W.B.; Hwang, Y.; Cates, J.M.; Coffman, K.; Jackson, D.; Bruckheimer, E.; Muraoka-Cook, R.S.; Chen, J. The receptor tyrosine kinase EphA2 promotes mammary adenocarcinoma tumorigenesis and metastatic progression in mice by amplifying ErbB2 signaling (2008), J. Clin. Invest., 118, 64-78.
Organisms: Homo sapiens, Mus musculus
Source tissue: breast cancer cell (EphA2 forms a complex with ErbB2, resulting in enhanced activation of Ras-MAPK signaling and RhoA GTPase) [Homo sapiens, Mus musculus]; MCF-10A cell (elevated EphA2 expression augments growth and invasiveness of MCF10A cells overexpressing ErbB2) [Homo sapiens]
Variants: EphA2 deficiency impairs tumor progression in MMTV-Neu mice, but not MMTV-PyV-mT, transgenic models of mammary epithelial adenocarcinoma [Mus musculus]
Application: medicine (EphA2 cooperates with ErbB2 to promote tumor progression and may provide a novel therapeutic target for ErbB2-dependent tumors. EphA2 function in tumor progression appears to depend on oncogene context, an important consideration for the application of therapies targeting EphA2) [Homo sapiens, Mus musculus]

Klatt, A.; Zhang, Z.; Kalantari, P.; Hankey, P.A.; Gilmour, D.S.; Henderson, A.J. The receptor tyrosine kinase RON represses HIV-1 transcription by targeting RNA polymerase II processivity (2008), J. Immunol., 180, 1670-1677.
Organisms: Homo sapiens
Inhibitors (-): trichostatin A (the ability of RON to inhibit HIV-1 transcription is sensitive to a histone deacetylase inhibitor)
Source tissue: U-937 cell
Variants: mutating either Y1353, Y1360, or the kinase domain ablates the ability of Ron to repress HIV-1 transcription
Cloning: Ron mutants expressed in U-937 cells
Application: medicine (RON represses HIV transcription at multiple transcriptional check points including initiation, elongation and chromatin organization. RON expression decreases basal levels of NF-kappaB and RNA polymerase II binding to the HIV provirus long terminal repeat but does not prevent the induction of these complexes following treatment with cytokines. RON decreases efficient transcription elongation because reduced RNA polymerase II is associated with HIV-1 genomic sequences downstream of the transcriptional start site. There is a correlation between RON expression and increased binding of factors that negatively regulate transcription elongation, NELF, Spt5, and Pcf11. The ability of RON to inhibit HIV-1 transcription is associated with nucleosome remodeling)

Wilson, C.B.; Ray, M.; Lutz, M.; Sharda, D.; Xu, J.; Hankey, P.A. The RON receptor tyrosine kinase regulates IFN-gamma production and responses in innate immunity (2008), J. Immunol., 181, 2303-2310.
Organisms: Mus musculus
Activators (+): macrophage-stimulating protein (the ligand for RON, inhibits IFN-gamma-induced STAT1 phosphorylation and CIITA expression, resulting in reduced surface levels of MHC class II)
Variants: RON(-/-) mice harbor significantly increased systemic levels of IFN-gamma and IL-12p70 and increased levels of IL-12p40 transcript in their spleen. Enhanced susceptibility of RON(-/-) mice to endotoxin challenge is dependent on IFN-gamma-mediated signals
Application: medicine (RON receptor regulates both the production of and response to IFN-gamma, resulting in enhanced susceptibility to endotoxin challenge)

Todt, J.C.; Hu, B.; Curtis, J.L. The scavenger receptor SR-A I/II (CD204) signals via the receptor tyrosine kinase Mertk during apoptotic cell uptake by murine macrophages (2008), J. Leukoc. Biol., 84, 510-518.
Organisms: Mus musculus
Activators (+): exposure to apoptotic cells induces a time-dependent increase in association of scavenger receptor A with Mertk in a direct or indirect manner
Inhibitors (-): soluble anti-scavenger receptor A substantially inhibits apoptotic cell-induced phosphorylation of Mertk and of phospholipase Cgamma2, essential steps in apoptotic cell ingestion. Relative to macrophage tissue of wild-type mice, apoptotic cell-induced Mertk phosphorylation is reduced and delayed in macrophage tissue of SR-A-/- mice, as is in vitro apoptotic cell ingestion at early time-points
Source tissue: J-774A.1 cell (in resting J774, scavenger receptor A is associated minimally with unphosphorylated (monomeric) Mertk); thymocytes lack Mertk and scavenger receptor A; peritoneal macrophage
Application: medicine (during apoptotic cell uptake by murine macrophages, scavenger receptor A is essential for optimal phosphorylation of Mertk and subsequent signaling is required for apoptotic cell ingestion. The Mertk/SR-A complex may be a potential target to manipulate apoptotic cell clearance and hence, resolution of inflammation and infections)

Harmange, J.C.; Weiss, M.M.; Germain, J.; Polverino, A.J.; Borg, G.; Bready, J.; Chen, D.; Choquette, D.; Coxon, A.; DeMelfi, T.; DiPietro, L.; Doerr, N.; Estrada, J.; Flynn, J.; Graceffa, R.F.; Harriman, S.P.; Kaufman, S.; La, D.S.; Long, A.; Martin, M.W.; Neervannan, S.; Patel, V.F.; Potashman, M.; Regal, K. Naphthamides as novel and potent vascular endothelial growth factor receptor tyrosine kinase inhibitors: design, synthesis, and evaluation (2008), J. Med. Chem., 51, 1649-1667.
Organisms: Homo sapiens, Mus musculus, Rattus norvegicus
Inhibitors (-): 4-(5-((4-chlorophenyl)carbamoyl)naphthalen-2-yloxy)-7-methoxyquinoline-6-carboxamide [Homo sapiens]; 4-(5-((4-chlorophenyl)carbamoyl)naphthalen-2-yloxy)-N-methylpicolinamide [Homo sapiens]; 6-(6,7-dimethoxyquinolin-4-yloxy)-N-(2-fluorophenyl)-1-naphthamide [Homo sapiens]; 6-(6,7-dimethoxyquinolin-4-yloxy)-N-(3-(trifluoromethyl)phenyl)-1-naphthamide [Homo sapiens]; 6-(6,7-dimethoxyquinolin-4-yloxy)-N-(3-fluorophenyl)-1-naphthamide [Homo sapiens]; 6-(6,7-dimethoxyquinolin-4-yloxy)-N-(3-methylisoxazol-5-yl)-1-naphthamide [Homo sapiens]; 6-(6,7-dimethoxyquinolin-4-yloxy)-N-(4-(trifluoromethyl)phenyl)-1-naphthamide [Homo sapiens]; 6-(6,7-dimethoxyquinolin-4-yloxy)-N-(4-fluorophenyl)-1-naphthamide [Homo sapiens]; 6-(6,7-dimethoxyquinolin-4-yloxy)-N-(5-methylisoxazol-3-yl)-1-naphthamide [Homo sapiens]; 6-(6,7-dimethoxyquinolin-4-yloxy)-N-(isoxazol-3-yl)-1-naphthamide [Homo sapiens]; 6-(6,7-dimethoxyquinolin-4-yloxy)-N-(pyridin-2-yl)-1-naphthamide [Homo sapiens]; 6-(6,7-dimethoxyquinolin-4-yloxy)-N-(pyridin-3-yl)-1-naphthamide [Homo sapiens]; 6-(6,7-dimethoxyquinolin-4-yloxy)-N-(pyridin-4-yl)-1-naphthamide [Homo sapiens]; 6-(6,7-dimethoxyquinolin-4-yloxy)-N-(thiazol-2-yl)-1-naphthamide [Homo sapiens]; 6-(6,7-dimethoxyquinolin-4-yloxy)-N-isopropyl-1-naphthamide [Homo sapiens]; 6-(6,7-dimethoxyquinolin-4-yloxy)-N-p-tolyl-1-naphthamide [Homo sapiens]; 6-(6,7-dimethoxyquinolin-4-yloxy)-N-phenyl-1-naphthamide [Homo sapiens]; 6-(6,7-dimethoxyquinolin-4-yloxy)-N-propyl-1-naphthamide [Homo sapiens]; 6-(7H-pyrrolo[2,3-d]pyrimidin-4-yloxy)-N-(4-chlorophenyl)-1-naphthamide [Homo sapiens]; N-(2,4-dichlorophenyl)-6-(6,7-dimethoxyquinolin-4-yloxy)-1-naphthamide [Homo sapiens]; N-(3,5-dichlorophenyl)-6-(6,7-dimethoxyquinolin-4-yloxy)-1-naphthamide [Homo sapiens]; N-(3-chlorophenyl)-6-(6,7-dimethoxyquinolin-4-yloxy)-1-naphthamide [Homo sapiens]; N-(4-chloro-3-(trifluoromethyl)phenyl)-6-(6,7-dimethoxyquinolin-4-yloxy)-1-naphthamide [Homo sapiens]; N-(4-chlorophenyl)-3-(6,7-dimethoxyquinolin-4-yloxy)isoquinoline-8-carboxamide [Homo sapiens]; N-(4-chlorophenyl)-6-((6,7-dimethoxyquinolin-4-yl)(methyl)amino)-1-naphthamide [Homo sapiens]; N-(4-chlorophenyl)-6-(2-(methylamino)pyridin-4-yloxy)-1-naphthamide [Homo sapiens]; N-(4-chlorophenyl)-6-(2-(methylamino)pyrimidin-4-yloxy)-1-naphthamide [Homo sapiens]; N-(4-chlorophenyl)-6-(3-fluoro-6,7-dimethoxyquinolin-4-yloxy)-1-naphthamide [Homo sapiens]; N-(4-chlorophenyl)-6-(6,7-dimethoxyquinazolin-4-yloxy)-1-naphthamide [Homo sapiens]; N-(4-chlorophenyl)-6-(6,7-dimethoxyquinolin-4-ylamino)-1-naphthamide [Homo sapiens]; N-(4-chlorophenyl)-6-(6,7-dimethoxyquinolin-4-yloxy)-1-naphthamide (has significant antitumor efficacy against established HT29 human colon adenocarcinoma xenografts implanted in athymic mice) [Homo sapiens]; N-(4-chlorophenyl)-6-(6,7-dimethoxyquinolin-4-yloxy)-1-naphthamide (dose dependent inhibition of Flk-1 phosphorylation) [Mus musculus]; N-(4-chlorophenyl)-6-(6,7-dimethoxyquinolin-4-yloxy)-1-naphthamide (shows in vivo inhibition of corneal angiogenesis) [Rattus norvegicus]; N-(4-chlorophenyl)-6-(6,7-dimethoxyquinolin-4-yloxy)-5-fluoro-1-naphthamide [Homo sapiens]; N-(4-chlorophenyl)-6-(6-(methylamino)pyrimidin-4-yloxy)-1-naphthamide [Homo sapiens]; N-(4-chlorophenyl)-6-(7-methoxyquinolin-4-yloxy)-1-naphthamide [Homo sapiens]; N-(4-chlorophenyl)-6-(pyridin-4-yloxy)-1-naphthamide [Homo sapiens]; N-(4-chlorophenyl)-6-(pyrimidin-4-yloxy)-1-naphthamide [Homo sapiens]; N-(4-chlorophenyl)-6-(quinolin-4-yloxy)-1-naphthamide [Homo sapiens]; N-(4-chlorophenyl)-7-(6,7-dimethoxyquinolin-4-yloxy)quinoline-4-carboxamide [Homo sapiens]; N-(4-tert-butylphenyl)-6-(6,7-dimethoxyquinolin-4-yloxy)-1-naphthamide [Homo sapiens]; N-(5-tert-butylisoxazol-3-yl)-6-(6,7-dimethoxyquinolin-4-yloxy)-1-naphthamide [Homo sapiens]; N-(cyclopropylmethyl)-6-(6,7-dimethoxyquinolin-4-yloxy)-1-naphthamide [Homo sapiens]; N-cyclobutyl-6-(6,7-dimethoxyquinolin-4-yloxy)-1-naphthamide [Homo sapiens]; N-cyclopentyl-6-(6,7-dimethoxyquinolin-4-yloxy)-1-naphthamide [Homo sapiens]
Inhibitors (-): N-cyclopropyl-6-(6,7-dimethoxyquinolin-4-yloxy)-1-naphthamide [Homo sapiens]
IC50: 0.0000002 mM for 4-(5-((4-chlorophenyl)carbamoyl)naphthalen-2-yloxy)-7-methoxyquinoline-6-carboxamide (KDR enzyme) [Homo sapiens]; 0.0000002 mM for 6-(6,7-dimethoxyquinolin-4-yloxy)-N-phenyl-1-naphthamide (KDR enzyme) [Homo sapiens]; 0.0000002 mM for 6-(6,7-dimethoxyquinolin-4-yloxy)-N-(isoxazol-3-yl)-1-naphthamide (KDR enzyme) [Homo sapiens]; 0.0000003 mM for N-(3-chlorophenyl)-6-(6,7-dimethoxyquinolin-4-yloxy)-1-naphthamide (KDR enzyme) [Homo sapiens]; 0.0000003 mM for N-(3,5-dichlorophenyl)-6-(6,7-dimethoxyquinolin-4-yloxy)-1-naphthamide (KDR enzyme) [Homo sapiens]; 0.0000003 mM for 6-(6,7-dimethoxyquinolin-4-yloxy)-N-(thiazol-2-yl)-1-naphthamide (KDR enzyme) [Homo sapiens]; 0.0000003 mM for N-(4-chlorophenyl)-6-(6,7-dimethoxyquinolin-4-yloxy)-5-fluoro-1-naphthamide (KDR enzyme) [Homo sapiens]; 0.0000004 mM for 6-(6,7-dimethoxyquinolin-4-yloxy)-N-(isoxazol-3-yl)-1-naphthamide (VEGF driven proliferation of HUVEC cell) [Homo sapiens]; 0.0000005 mM for N-(4-chlorophenyl)-6-(6,7-dimethoxyquinolin-4-yloxy)-1-naphthamide (KDR enzyme) [Homo sapiens]; 0.0000005 mM for 6-(6,7-dimethoxyquinolin-4-yloxy)-N-p-tolyl-1-naphthamide (KDR enzyme) [Homo sapiens]; 0.0000005 mM for 6-(6,7-dimethoxyquinolin-4-yloxy)-N-(3-(trifluoromethyl)phenyl)-1-naphthamide (KDR enzyme) [Homo sapiens]; 0.0000005 mM for 6-(6,7-dimethoxyquinolin-4-yloxy)-N-(4-(trifluoromethyl)phenyl)-1-naphthamide (KDR enzyme) [Homo sapiens]; 0.0000006 mM for N-cyclopropyl-6-(6,7-dimethoxyquinolin-4-yloxy)-1-naphthamide (KDR enzyme) [Homo sapiens]; 0.0000006 mM for 6-(6,7-dimethoxyquinolin-4-yloxy)-N-(3-fluorophenyl)-1-naphthamide (KDR enzyme) [Homo sapiens]; 0.0000006 mM for 6-(6,7-dimethoxyquinolin-4-yloxy)-N-(5-methylisoxazol-3-yl)-1-naphthamide (KDR enzyme) [Homo sapiens]; 0.0000007 mM for N-(4-tert-butylphenyl)-6-(6,7-dimethoxyquinolin-4-yloxy)-1-naphthamide (KDR enzyme) [Homo sapiens]; 0.0000008 mM for 6-(6,7-dimethoxyquinolin-4-yloxy)-N-(pyridin-2-yl)-1-naphthamide (KDR enzyme) [Homo sapiens]; 0.0000008 mM for 6-(6,7-dimethoxyquinolin-4-yloxy)-N-(pyridin-3-yl)-1-naphthamide (KDR enzyme) [Homo sapiens]; 0.0000008 mM for N-(5-tert-butylisoxazol-3-yl)-6-(6,7-dimethoxyquinolin-4-yloxy)-1-naphthamide (KDR enzyme) [Homo sapiens]; 0.0000008 mM for 6-(6,7-dimethoxyquinolin-4-yloxy)-N-phenyl-1-naphthamide (VEGF driven proliferation of HUVEC cell) [Homo sapiens]; 0.000001 mM for N-(4-chlorophenyl)-6-(7-methoxyquinolin-4-yloxy)-1-naphthamide (KDR enzyme) [Homo sapiens]; 0.000001 mM for 6-(6,7-dimethoxyquinolin-4-yloxy)-N-(4-fluorophenyl)-1-naphthamide (KDR enzyme) [Homo sapiens]; 0.000001 mM for N-(4-chloro-3-(trifluoromethyl)phenyl)-6-(6,7-dimethoxyquinolin-4-yloxy)-1-naphthamide (KDR enzyme) [Homo sapiens]; 0.000001 mM for 6-(6,7-dimethoxyquinolin-4-yloxy)-N-(3-methylisoxazol-5-yl)-1-naphthamide (KDR enzyme) [Homo sapiens]; 0.000001 mM for N-cyclopropyl-6-(6,7-dimethoxyquinolin-4-yloxy)-1-naphthamide (VEGF driven proliferation of HUVEC cell) [Homo sapiens]; 0.0000013 mM for 6-(6,7-dimethoxyquinolin-4-yloxy)-N-propyl-1-naphthamide (KDR enzyme) [Homo sapiens]; 0.000002 mM for N-(4-chlorophenyl)-6-(6,7-dimethoxyquinazolin-4-yloxy)-1-naphthamide (KDR enzyme) [Homo sapiens]; 0.000002 mM for 6-(6,7-dimethoxyquinolin-4-yloxy)-N-(2-fluorophenyl)-1-naphthamide (KDR enzyme) [Homo sapiens]; 0.000002 mM for N-(2,4-dichlorophenyl)-6-(6,7-dimethoxyquinolin-4-yloxy)-1-naphthamide (KDR enzyme) [Homo sapiens]; 0.000002 mM for 6-(6,7-dimethoxyquinolin-4-yloxy)-N-(pyridin-4-yl)-1-naphthamide (KDR enzyme) [Homo sapiens]; 0.000002 mM for N-(4-chlorophenyl)-6-(6,7-dimethoxyquinazolin-4-yloxy)-1-naphthamide (VEGF driven proliferation of HUVEC cell) [Homo sapiens]; 0.000002 mM for 6-(6,7-dimethoxyquinolin-4-yloxy)-N-(4-fluorophenyl)-1-naphthamide (VEGF driven proliferation of HUVEC cell) [Homo sapiens]; 0.000002 mM for 6-(6,7-dimethoxyquinolin-4-yloxy)-N-p-tolyl-1-naphthamide (VEGF driven proliferation of HUVEC cell) [Homo sapiens]; 0.000002 mM for 6-(6,7-dimethoxyquinolin-4-yloxy)-N-(pyridin-2-yl)-1-naphthamide (VEGF driven proliferation of HUVEC cell) [Homo sapiens]
IC50: 0.000002 mM for 6-(6,7-dimethoxyquinolin-4-yloxy)-N-(pyridin-3-yl)-1-naphthamide (VEGF driven proliferation of HUVEC cell) [Homo sapiens]; 0.000002 mM for 6-(6,7-dimethoxyquinolin-4-yloxy)-N-(pyridin-4-yl)-1-naphthamide (VEGF driven proliferation of HUVEC cell) [Homo sapiens]; 0.000002 mM for 6-(6,7-dimethoxyquinolin-4-yloxy)-N-(thiazol-2-yl)-1-naphthamide (VEGF driven proliferation of HUVEC cell) [Homo sapiens]; 0.000002 mM for N-(4-chlorophenyl)-6-(6,7-dimethoxyquinolin-4-yloxy)-5-fluoro-1-naphthamide (VEGF driven proliferation of HUVEC cell) [Homo sapiens]; 0.000003 mM for N-cyclobutyl-6-(6,7-dimethoxyquinolin-4-yloxy)-1-naphthamide (KDR enzyme) [Homo sapiens]; 0.000003 mM for 4-(5-((4-chlorophenyl)carbamoyl)naphthalen-2-yloxy)-N-methylpicolinamide (KDR enzyme) [Homo sapiens]; 0.000003 mM for 4-(5-((4-chlorophenyl)carbamoyl)naphthalen-2-yloxy)-7-methoxyquinoline-6-carboxamide (VEGF driven proliferation of HUVEC cell) [Homo sapiens]; 0.000003 mM for 6-(6,7-dimethoxyquinolin-4-yloxy)-N-(3-fluorophenyl)-1-naphthamide (VEGF driven proliferation of HUVEC cell) [Homo sapiens]; 0.000004 mM for N-(4-chlorophenyl)-6-(quinolin-4-yloxy)-1-naphthamide (KDR enzyme) [Homo sapiens]; 0.000004 mM for 6-(6,7-dimethoxyquinolin-4-yloxy)-N-isopropyl-1-naphthamide (VEGF driven proliferation of HUVEC cell) [Homo sapiens]; 0.000005 mM for 6-(6,7-dimethoxyquinolin-4-yloxy)-N-isopropyl-1-naphthamide (KDR enzyme) [Homo sapiens]; 0.0000051 mM for N-(3-chlorophenyl)-6-(6,7-dimethoxyquinolin-4-yloxy)-1-naphthamide (VEGF driven proliferation of HUVEC cell) [Homo sapiens]; 0.000006 mM for 6-(6,7-dimethoxyquinolin-4-yloxy)-N-(5-methylisoxazol-3-yl)-1-naphthamide (VEGF driven proliferation of HUVEC cell) [Homo sapiens]; 0.000007 mM for N-(4-chlorophenyl)-6-(2-(methylamino)pyridin-4-yloxy)-1-naphthamide (KDR enzyme) [Homo sapiens]; 0.000007 mM for N-cyclobutyl-6-(6,7-dimethoxyquinolin-4-yloxy)-1-naphthamide (VEGF driven proliferation of HUVEC cell) [Homo sapiens]; 0.000007 mM for N-cyclopentyl-6-(6,7-dimethoxyquinolin-4-yloxy)-1-naphthamide (VEGF driven proliferation of HUVEC cell) [Homo sapiens]; 0.000007 mM for 6-(6,7-dimethoxyquinolin-4-yloxy)-N-propyl-1-naphthamide (VEGF driven proliferation of HUVEC cell) [Homo sapiens]; 0.000007 mM for 6-(6,7-dimethoxyquinolin-4-yloxy)-N-(2-fluorophenyl)-1-naphthamide (VEGF driven proliferation of HUVEC cell) [Homo sapiens]; 0.000007 mM for 6-(6,7-dimethoxyquinolin-4-yloxy)-N-(3-methylisoxazol-5-yl)-1-naphthamide (VEGF driven proliferation of HUVEC cell) [Homo sapiens]; 0.000008 mM for N-(4-chlorophenyl)-6-(6,7-dimethoxyquinolin-4-ylamino)-1-naphthamide (KDR enzyme) [Homo sapiens]; 0.000008 mM for N-(4-chlorophenyl)-6-(6,7-dimethoxyquinolin-4-yloxy)-1-naphthamide (VEGF driven proliferation of HUVEC cell) [Homo sapiens]; 0.000008 mM for N-(4-chlorophenyl)-6-(7-methoxyquinolin-4-yloxy)-1-naphthamide (VEGF driven proliferation of HUVEC cell) [Homo sapiens]; 0.000009 mM for N-cyclopentyl-6-(6,7-dimethoxyquinolin-4-yloxy)-1-naphthamide (KDR enzyme) [Homo sapiens]; 0.00001 mM for N-(4-chlorophenyl)-7-(6,7-dimethoxyquinolin-4-yloxy)quinoline-4-carboxamide (VEGF driven proliferation of HUVEC cell) [Homo sapiens]; 0.000014 mM for N-(2,4-dichlorophenyl)-6-(6,7-dimethoxyquinolin-4-yloxy)-1-naphthamide (VEGF driven proliferation of HUVEC cell) [Homo sapiens]; 0.000014 mM for N-(4-chlorophenyl)-6-(6,7-dimethoxyquinolin-4-ylamino)-1-naphthamide (VEGF driven proliferation of HUVEC cell) [Homo sapiens]; 0.000015 mM for N-(cyclopropylmethyl)-6-(6,7-dimethoxyquinolin-4-yloxy)-1-naphthamide (KDR enzyme) [Homo sapiens]; 0.000016 mM for 6-(6,7-dimethoxyquinolin-4-yloxy)-N-(4-(trifluoromethyl)phenyl)-1-naphthamide (VEGF driven proliferation of HUVEC cell) [Homo sapiens]; 0.000018 mM for N-(4-chlorophenyl)-6-(pyridin-4-yloxy)-1-naphthamide (KDR enzyme) [Homo sapiens]; 0.00002 mM for N-(4-chlorophenyl)-6-(6-(methylamino)pyrimidin-4-yloxy)-1-naphthamide (KDR enzyme) [Homo sapiens]; 0.00002 mM for N-(4-chlorophenyl)-6-(3-fluoro-6,7-dimethoxyquinolin-4-yloxy)-1-naphthamide (KDR enzyme) [Homo sapiens]
IC50: 0.000022 mM for N-(4-chlorophenyl)-7-(6,7-dimethoxyquinolin-4-yloxy)quinoline-4-carboxamide (KDR enzyme) [Homo sapiens]; 0.000023 mM for N-(4-chlorophenyl)-3-(6,7-dimethoxyquinolin-4-yloxy)isoquinoline-8-carboxamide (KDR enzyme) [Homo sapiens]; 0.000028 mM for 6-(7H-pyrrolo[2,3-d]pyrimidin-4-yloxy)-N-(4-chlorophenyl)-1-naphthamide (KDR enzyme) [Homo sapiens]; 0.000028 mM for N-(3,5-dichlorophenyl)-6-(6,7-dimethoxyquinolin-4-yloxy)-1-naphthamide (VEGF driven proliferation of HUVEC cell) [Homo sapiens]; 0.000034 mM for N-(4-chlorophenyl)-6-(quinolin-4-yloxy)-1-naphthamide (VEGF driven proliferation of HUVEC cell) [Homo sapiens]; 0.000034 mM for 6-(6,7-dimethoxyquinolin-4-yloxy)-N-(3-(trifluoromethyl)phenyl)-1-naphthamide (VEGF driven proliferation of HUVEC cell) [Homo sapiens]; 0.000037 mM for 6-(7H-pyrrolo[2,3-d]pyrimidin-4-yloxy)-N-(4-chlorophenyl)-1-naphthamide (VEGF driven proliferation of HUVEC cell) [Homo sapiens]; 0.000046 mM for N-(4-chlorophenyl)-6-(2-(methylamino)pyrimidin-4-yloxy)-1-naphthamide (KDR enzyme) [Homo sapiens]; 0.000063 mM for N-(4-tert-butylphenyl)-6-(6,7-dimethoxyquinolin-4-yloxy)-1-naphthamide (VEGF driven proliferation of HUVEC cell) [Homo sapiens]; 0.000068 mM for N-(5-tert-butylisoxazol-3-yl)-6-(6,7-dimethoxyquinolin-4-yloxy)-1-naphthamide (VEGF driven proliferation of HUVEC cell) [Homo sapiens]; 0.000069 mM for N-(4-chlorophenyl)-6-(3-fluoro-6,7-dimethoxyquinolin-4-yloxy)-1-naphthamide (VEGF driven proliferation of HUVEC cell) [Homo sapiens]; 0.00007 mM for N-(cyclopropylmethyl)-6-(6,7-dimethoxyquinolin-4-yloxy)-1-naphthamide (VEGF driven proliferation of HUVEC cell) [Homo sapiens]; 0.000106 mM for N-(4-chlorophenyl)-6-(6-(methylamino)pyrimidin-4-yloxy)-1-naphthamide (VEGF driven proliferation of HUVEC cell) [Homo sapiens]; 0.00014 mM for N-(4-chlorophenyl)-6-(2-(methylamino)pyridin-4-yloxy)-1-naphthamide (VEGF driven proliferation of HUVEC cell) [Homo sapiens]; 0.000175 mM for N-(4-chlorophenyl)-3-(6,7-dimethoxyquinolin-4-yloxy)isoquinoline-8-carboxamide (VEGF driven proliferation of HUVEC cell) [Homo sapiens]; 0.00021 mM for 4-(5-((4-chlorophenyl)carbamoyl)naphthalen-2-yloxy)-N-methylpicolinamide (VEGF driven proliferation of HUVEC cell) [Homo sapiens]; 0.00022 mM for N-(4-chlorophenyl)-6-(pyridin-4-yloxy)-1-naphthamide (VEGF driven proliferation of HUVEC cell) [Homo sapiens]; 0.000247 mM for N-(4-chloro-3-(trifluoromethyl)phenyl)-6-(6,7-dimethoxyquinolin-4-yloxy)-1-naphthamide (VEGF driven proliferation of HUVEC cell) [Homo sapiens]; 0.000296 mM for N-(4-chlorophenyl)-6-(2-(methylamino)pyrimidin-4-yloxy)-1-naphthamide (VEGF driven proliferation of HUVEC cell) [Homo sapiens]; 0.00031 mM for N-(4-chlorophenyl)-6-(pyrimidin-4-yloxy)-1-naphthamide (KDR enzyme) [Homo sapiens]; 0.0014 mM for N-(4-chlorophenyl)-6-((6,7-dimethoxyquinolin-4-yl)(methyl)amino)-1-naphthamide (KDR enzyme) [Homo sapiens]
Source tissue: cornea [Rattus norvegicus]; HT-29 cell [Homo sapiens]; HUVEC cell [Homo sapiens]; lung [Mus musculus]
Crystal structure: cocrystallization of KDR with inhibitor N-(4-chlorophenyl)-6-(6,7-dimethoxyquinolin-4-yloxy)-1-naphthamide. The inhibitor binds to the ATP binding site of KDR and forces the protein to adopt a DFG-out conformation, enabling the p-chlorophenyl ring to penetrate into the extended hydrophobic pocket. A highly conserved hydrogen-bond interaction between the backbone amide-NH of Cys919 and the nitrogen of the quinoline ring anchors the inhibitor to the hinge region of the binding pocket and orients the naphthyl ring into the hydrophobic pocket. The carbonyl and NH groups of the amide form critical hydrogen bonds with the backbone NH of Asp1046 and the side chain of Glu885, respectively [Homo sapiens]
Application: drug development (synthesis of a series of naphthyl-based compounds, which are potential inhibitors of vascular endothelial growth factor receptors) [Mus musculus, Homo sapiens, Rattus norvegicus]

Weiss, M.M.; Harmange, J.C.; Polverino, A.J.; Bauer, D.; Berry, L.; Berry, V.; Borg, G.; Bready, J.; Chen, D.; Choquette, D.; Coxon, A.; DeMelfi, T.; Doerr, N.; Estrada, J.; Flynn, J.; Graceffa, R.F.; Harriman, S.P.; Kaufman, S.; La, D.S.; Long, A.; Neervannan, S.; Patel, V.F.; Potashman, M.; Regal, K.; Rove, R.o.v.e.t. Evaluation of a series of naphthamides as potent, orally active vascular endothelial growth factor receptor-2 tyrosine kinase inhibitors (2008), J. Med. Chem., 51, 1668-1680.
Organisms: Homo sapiens
Inhibitors (-): 4-(5-((2-methoxyethyl)carbamoyl)naphthalen-2-yloxy)-7-methoxyquinoline-6-carboxamide; 4-(5-(cyclopropylcarbamoyl)naphthalen-2-yloxy)-7-methoxyquinoline-6-carboxamide; 4-(5-carbamoylnaphthalen-2-yloxy)-7-methoxyquinoline-6-carboxamide; 6-(6,7-dimethoxyquinazolin-4-yloxy)-1-naphthamide; 6-(6,7-dimethoxyquinazolin-4-yloxy)-N-(2-methoxyethyl)-1-naphthamide; 6-(6,7-dimethoxyquinolin-4-yloxy)-1-naphthamide methanesulfonate; 6-(6,7-dimethoxyquinolin-4-yloxy)-N-(1-methylcyclopropyl)-1-naphthamide; 6-(6,7-dimethoxyquinolin-4-yloxy)-N-(2,2,2-trifluoroethyl)-1-naphthamide; 6-(6,7-dimethoxyquinolin-4-yloxy)-N-(2-methoxyethyl)-1-naphthamide; 6-(6,7-dimethoxyquinolin-4-yloxy)-N-(3-methoxypropyl)-1-naphthamide; 6-(6,7-dimethoxyquinolin-4-yloxy)-N-ethyl-1-naphthamide; 6-(6,7-dimethoxyquinolin-4-yloxy)-N-isopropyl-1-naphthamide; 6-(6,7-dimethoxyquinolin-4-yloxy)-N-methyl-1-naphthamide; 6-(6,7-dimethoxyquinolin-4-yloxy)-N-propyl-1-naphthamide; 6-(7-methoxyquinolin-4-yloxy)-1-naphthamide; N-(2-methoxyethyl)-6-(7-methoxyquinolin-4-yloxy)-1-naphthamide; N-(cyclopropylmethyl)-6-(6,7-dimethoxyquinolin-4-yloxy)-1-naphthamide; N-cyclobutyl-6-(6,7-dimethoxyquinolin-4-yloxy)-1-naphthamide; N-cyclopentyl-6-(6,7-dimethoxyquinolin-4-yloxy)-1-naphthamide; N-cyclopropyl-6-(6,7-dimethoxyquinazolin-4-yloxy)-1-naphthamide; N-cyclopropyl-6-(6,7-dimethoxyquinolin-4-yloxy)-1-naphthamide; N-cyclopropyl-6-(7-methoxyquinolin-4-yloxy)-1-naphthamide; N-tert-butyl-6-(6,7-dimethoxyquinolin-4-yloxy)-1-naphthamide
IC50: 0.00000037 mM for 4-(5-(cyclopropylcarbamoyl)naphthalen-2-yloxy)-7-methoxyquinoline-6-carboxamide; 0.00000045 mM for N-cyclopropyl-6-(7-methoxyquinolin-4-yloxy)-1-naphthamide; 0.0000006 mM for N-cyclopropyl-6-(6,7-dimethoxyquinolin-4-yloxy)-1-naphthamide; 0.0000009 mM for 6-(6,7-dimethoxyquinolin-4-yloxy)-1-naphthamide methanesulfonate; 0.0000012 mM for 6-(7-methoxyquinolin-4-yloxy)-1-naphthamide; 0.0000013 mM for N-cyclobutyl-6-(6,7-dimethoxyquinolin-4-yloxy)-1-naphthamide; 0.0000013 mM for 6-(6,7-dimethoxyquinolin-4-yloxy)-N-propyl-1-naphthamide; 0.0000013 mM for 6-(6,7-dimethoxyquinolin-4-yloxy)-N-ethyl-1-naphthamide; 0.0000013 mM for 6-(6,7-dimethoxyquinazolin-4-yloxy)-1-naphthamide; 0.0000013 mM for 4-(5-carbamoylnaphthalen-2-yloxy)-7-methoxyquinoline-6-carboxamide; 0.0000029 mM for N-cyclopropyl-6-(6,7-dimethoxyquinazolin-4-yloxy)-1-naphthamide; 0.0000038 mM for 6-(6,7-dimethoxyquinolin-4-yloxy)-N-methyl-1-naphthamide; 0.0000038 mM for 6-(6,7-dimethoxyquinolin-4-yloxy)-N-(2,2,2-trifluoroethyl)-1-naphthamide; 0.0000042 mM for 6-(6,7-dimethoxyquinolin-4-yloxy)-N-(3-methoxypropyl)-1-naphthamide; 0.0000059 mM for 6-(6,7-dimethoxyquinolin-4-yloxy)-N-isopropyl-1-naphthamide; 0.000011 mM for N-(cyclopropylmethyl)-6-(6,7-dimethoxyquinolin-4-yloxy)-1-naphthamide; 0.000012 mM for 6-(6,7-dimethoxyquinolin-4-yloxy)-N-(2-methoxyethyl)-1-naphthamide; 0.000015 mM for N-cyclopentyl-6-(6,7-dimethoxyquinolin-4-yloxy)-1-naphthamide; 0.000015 mM for 6-(6,7-dimethoxyquinolin-4-yloxy)-N-(1-methylcyclopropyl)-1-naphthamide; 0.000022 mM for 4-(5-((2-methoxyethyl)carbamoyl)naphthalen-2-yloxy)-7-methoxyquinoline-6-carboxamide; 0.000028 mM for N-(2-methoxyethyl)-6-(7-methoxyquinolin-4-yloxy)-1-naphthamide; 0.000314 mM for 6-(6,7-dimethoxyquinazolin-4-yloxy)-N-(2-methoxyethyl)-1-naphthamide; 0.0015 mM for N-tert-butyl-6-(6,7-dimethoxyquinolin-4-yloxy)-1-naphthamide
Application: drug development (N-alkyl and N-unsubstituted naphthamides are potent and selective inhibitors of KDR)

Hu, E.; Tasker, A.; White, R.D.; Kunz, R.K.; Human, J.; Chen, N.; Buerli, R.; Hungate, R.; Novak, P.; Itano, A.; Zhang, X.; Yu, V.; Nguyen, Y.; Tudor, Y.; Plant, M.; Flynn, S.; Xu, Y.; Meagher, K.L.; Whittington, D.A.; Ng, G.Y. Discovery of aryl aminoquinazoline pyridones as potent, selective, and orally efficacious inhibitors of receptor tyrosine kinase c-Kit (2008), J. Med. Chem., 51, 3065-3068.
Organisms: Homo sapiens, Mus musculus, Mus musculus C57BL/6
Inhibitors (-): 1-(4-(1H-pyrazol-1-yl)phenyl)-3-(2-aminoquinazolin-6-yl)-4-methylpyridin-2(1H)-one [Homo sapiens]; 1-(4-acetylphenyl)-3-(2-aminoquinazolin-6-yl)-4-methylpyridin-2(1H)-one [Homo sapiens]; 3-(2-aminoquinazolin-6-yl)-1-(2-cyclopentylethyl)-4-methylpyridin-2(1H)-one (cyclopentylethyl) [Homo sapiens]; 3-(2-aminoquinazolin-6-yl)-1-(3,3-dimethylindolin-6-yl)-4-methylpyridin-2(1H)-one (pyridone, nonselective inhibitor of c-Kit) [Homo sapiens]; 3-(2-aminoquinazolin-6-yl)-1-(3-fluoro-4-methylphenyl)-4-methylpyridin-2(1H)-one [Homo sapiens]; 3-(2-aminoquinazolin-6-yl)-1-(3-methoxyphenyl)-4-methylpyridin-2(1H)-one [Homo sapiens]; 3-(2-aminoquinazolin-6-yl)-1-(4-chloro-3-fluorophenyl)-4-methylpyridin-2(1H)-one [Homo sapiens]; 3-(2-aminoquinazolin-6-yl)-1-(4-chlorophenyl)-4-methylpyridin-2(1H)-one [Homo sapiens]; 3-(2-aminoquinazolin-6-yl)-1-(4-fluoro-3-methylphenyl)-4-methylpyridin-2(1H)-one [Homo sapiens]; 3-(2-aminoquinazolin-6-yl)-1-(4-methoxyphenyl)-4-methylpyridin-2(1H)-one [Homo sapiens]; 3-(2-aminoquinazolin-6-yl)-1-(4-tert-butylphenyl)-4-methylpyridin-2(1H)-one (exhibits poor selectivity) [Homo sapiens]; 3-(2-aminoquinazolin-6-yl)-4-methyl-1-(3-(trifluoromethyl)phenyl)pyridin-2(1H)-one [Homo sapiens, Mus musculus]; 3-(2-aminoquinazolin-6-yl)-4-methyl-1-(4-(oxazol-2-yl)phenyl)pyridin-2(1H)-one (exhibits potent inhibition of c-Kit, greater than 200fold selectivity against KDR, p38, Lck, and Src, and desirable pharmacokinetic properties) [Homo sapiens]; 3-(2-aminoquinazolin-6-yl)-4-methyl-1-(4-(trifluoromethyl)phenyl)pyridin-2(1H)-one [Homo sapiens]; 3-(2-aminoquinazolin-6-yl)-4-methyl-1-(4-morpholinophenyl)pyridin-2(1H)-one [Homo sapiens]; 3-(2-aminoquinazolin-6-yl)-4-methyl-1-phenylpyridin-2(1H)-one [Homo sapiens]; ethyl 4-(3-(2-aminoquinazolin-6-yl)-4-methyl-2-oxopyridin-1(2H)-yl)benzoate [Homo sapiens]; imatinib [Homo sapiens]; N3-(6-aminopyridin-3-yl)-N1-(2-cyclopentylethyl)-4-methylisophthalamide (bisamide) [Homo sapiens]
IC50: 0.000001 mM for 3-(2-aminoquinazolin-6-yl)-1-(2-cyclopentylethyl)-4-methylpyridin-2(1H)-one (c-Kit) [Homo sapiens]; 0.0000021 mM for 3-(2-aminoquinazolin-6-yl)-1-(4-tert-butylphenyl)-4-methylpyridin-2(1H)-one (c-Kit) [Homo sapiens]; 0.0000061 mM for 3-(2-aminoquinazolin-6-yl)-1-(3,3-dimethylindolin-6-yl)-4-methylpyridin-2(1H)-one (c-Kit) [Homo sapiens]; 0.0000079 mM for 3-(2-aminoquinazolin-6-yl)-4-methyl-1-(4-(trifluoromethyl)phenyl)pyridin-2(1H)-one (c-Kit) [Homo sapiens]; 0.00001 mM for 1-(4-(1H-pyrazol-1-yl)phenyl)-3-(2-aminoquinazolin-6-yl)-4-methylpyridin-2(1H)-one (c-Kit) [Homo sapiens]; 0.000011 mM for 3-(2-aminoquinazolin-6-yl)-1-(4-tert-butylphenyl)-4-methylpyridin-2(1H)-one (KDR) [Homo sapiens]; 0.000013 mM for 3-(2-aminoquinazolin-6-yl)-4-methyl-1-(4-morpholinophenyl)pyridin-2(1H)-one (c-Kit) [Homo sapiens]; 0.000014 mM for 3-(2-aminoquinazolin-6-yl)-4-methyl-1-(3-(trifluoromethyl)phenyl)pyridin-2(1H)-one (c-Kit) [Homo sapiens]; 0.000014 mM for 3-(2-aminoquinazolin-6-yl)-1-(4-fluoro-3-methylphenyl)-4-methylpyridin-2(1H)-one (c-Kit) [Homo sapiens]; 0.000017 mM for 3-(2-aminoquinazolin-6-yl)-1-(4-methoxyphenyl)-4-methylpyridin-2(1H)-one (c-Kit) [Homo sapiens]; 0.000017 mM for ethyl 4-(3-(2-aminoquinazolin-6-yl)-4-methyl-2-oxopyridin-1(2H)-yl)benzoate (c-Kit) [Homo sapiens]; 0.00002 mM for 3-(2-aminoquinazolin-6-yl)-1-(4-chlorophenyl)-4-methylpyridin-2(1H)-one (c-Kit) [Homo sapiens]; 0.00002 mM for 1-(4-acetylphenyl)-3-(2-aminoquinazolin-6-yl)-4-methylpyridin-2(1H)-one (c-Kit) [Homo sapiens]; 0.000022 mM for 3-(2-aminoquinazolin-6-yl)-4-methyl-1-(4-(oxazol-2-yl)phenyl)pyridin-2(1H)-one (c-Kit) [Homo sapiens]; 0.00004 mM for 3-(2-aminoquinazolin-6-yl)-1-(3-fluoro-4-methylphenyl)-4-methylpyridin-2(1H)-one (c-Kit) [Homo sapiens]; 0.000048 mM for 3-(2-aminoquinazolin-6-yl)-1-(3,3-dimethylindolin-6-yl)-4-methylpyridin-2(1H)-one (KDR) [Homo sapiens]; 0.000052 mM for imatinib (c-Kit) [Homo sapiens]; 0.00006 mM for 3-(2-aminoquinazolin-6-yl)-1-(4-chloro-3-fluorophenyl)-4-methylpyridin-2(1H)-one (c-Kit) [Homo sapiens]; 0.000065 mM for 3-(2-aminoquinazolin-6-yl)-1-(3-methoxyphenyl)-4-methylpyridin-2(1H)-one (c-Kit) [Homo sapiens]; 0.000077 mM for N3-(6-aminopyridin-3-yl)-N1-(2-cyclopentylethyl)-4-methylisophthalamide (c-Kit) [Homo sapiens]; 0.00021 mM for 3-(2-aminoquinazolin-6-yl)-4-methyl-1-phenylpyridin-2(1H)-one (c-Kit) [Homo sapiens]; 0.001 mM for 3-(2-aminoquinazolin-6-yl)-4-methyl-1-phenylpyridin-2(1H)-one (KDR) [Homo sapiens]; 0.0014 mM for 3-(2-aminoquinazolin-6-yl)-1-(2-cyclopentylethyl)-4-methylpyridin-2(1H)-one (KDR) [Homo sapiens]; 0.0018 mM for 3-(2-aminoquinazolin-6-yl)-4-methyl-1-(4-(trifluoromethyl)phenyl)pyridin-2(1H)-one (KDR) [Homo sapiens]; 0.0034 mM for 1-(4-(1H-pyrazol-1-yl)phenyl)-3-(2-aminoquinazolin-6-yl)-4-methylpyridin-2(1H)-one (KDR) [Homo sapiens]; 0.0043 mM for 3-(2-aminoquinazolin-6-yl)-1-(4-fluoro-3-methylphenyl)-4-methylpyridin-2(1H)-one (KDR) [Homo sapiens]; 0.0044 mM for 3-(2-aminoquinazolin-6-yl)-4-methyl-1-(4-morpholinophenyl)pyridin-2(1H)-one (KDR) [Homo sapiens]; 0.005 mM for 3-(2-aminoquinazolin-6-yl)-4-methyl-1-(3-(trifluoromethyl)phenyl)pyridin-2(1H)-one (KDR) [Homo sapiens]; 0.005 mM for 3-(2-aminoquinazolin-6-yl)-1-(4-methoxyphenyl)-4-methylpyridin-2(1H)-one (KDR) [Homo sapiens]; 0.005 mM for 3-(2-aminoquinazolin-6-yl)-1-(4-chlorophenyl)-4-methylpyridin-2(1H)-one (KDR) [Homo sapiens]; 0.005 mM for 3-(2-aminoquinazolin-6-yl)-1-(3-methoxyphenyl)-4-methylpyridin-2(1H)-one (KDR) [Homo sapiens]; 0.005 mM for 3-(2-aminoquinazolin-6-yl)-1-(4-chloro-3-fluorophenyl)-4-methylpyridin-2(1H)-one (KDR) [Homo sapiens]; 0.005 mM for 3-(2-aminoquinazolin-6-yl)-1-(3-fluoro-4-methylphenyl)-4-methylpyridin-2(1H)-one (KDR) [Homo sapiens]; 0.005 mM for 1-(4-acetylphenyl)-3-(2-aminoquinazolin-6-yl)-4-methylpyridin-2(1H)-one (KDR) [Homo sapiens]; 0.005 mM for ethyl 4-(3-(2-aminoquinazolin-6-yl)-4-methyl-2-oxopyridin-1(2H)-yl)benzoate (KDR) [Homo sapiens]; 0.005 mM for 3-(2-aminoquinazolin-6-yl)-4-methyl-1-(4-(oxazol-2-yl)phenyl)pyridin-2(1H)-one (KDR) [Homo sapiens]
IC50: 0.025 mM for imatinib (KDR) [Homo sapiens]; 0.025 mM for N3-(6-aminopyridin-3-yl)-N1-(2-cyclopentylethyl)-4-methylisophthalamide (KDR) [Homo sapiens]
Source tissue: mast cell [Mus musculus]; UT-7 cell [Homo sapiens]
Variants: V916T (KDR mutant, which shares the majority of residues with c-Kit in the ATP binding pocket. Inhibitor 3-(2-aminoquinazolin-6-yl)-4-methyl-1-(3-(trifluoromethyl)phenyl)pyridin-2(1H)-one binds in the DFG-out conformation. Two nitrogens from the aminoquinazoline portion of the molecule form hydrogen bonding interactions with linker region of the enzyme at Cys673. The pyridone scaffold is further anchored by the hydrogen bond contacts between its carbonyl group and Asp810) [Homo sapiens]
Crystal structure: co-crystallization of pyridone, bisamide or 3-(2-aminoquinazolin-6-yl)-4-methyl-1-(3-(trifluoromethyl)phenyl)pyridin-2(1H)-one with the V916T mutant KDR protein [Homo sapiens]
Application: drug development (aminoquinazoline pyridones are potent, selective, and orally efficacious c-Kit inhibitors for the treatment of fibrotic diseases. Compounds show greater than 200fold selectivity against KDR, p38, Lck, and Src) [Mus musculus, Homo sapiens]

Enzyme: EC 2.7.10.1: receptor protein-tyrosine kinase.
Nevo 2008, Names used: sFlt-1; soluble fms-like tyrosine kinase 1
Liu 2008, Names used: Egfr; KIT; PDGFRalpha; PDGFRbeta; receptor tyrosine kinase; RTK; VEGFR1; VEGFR2
Brantley-Sieders 2008, Protein: EPHA2 (P29317) [Homo sapiens]; Epha2 (Q03145) [Mus musculus]
Brantley-Sieders 2008, Names used: EphA2 [Homo sapiens, Mus musculus]; receptor tyrosine kinase EphA2 [Homo sapiens, Mus musculus]
Klatt 2008, Names used: receptor tyrosine kinase RON; Ron
Wilson 2008, Protein: Mst1r (Q62190) (CD-1 mice, BALB/cJ mice and C57BL/6 mice)
Wilson 2008, Names used: RON receptor; RON receptor tyrosine kinase
Todt 2008, Protein: Mertk (Q60805) (wild-type 129/P3J mice and 129/SvJ SR-A-/- mice)
Todt 2008, Names used: Mer receptor tyrosine kinase; Mertk
Harmange 2008, Protein: KDR (P35968) [Homo sapiens]; Kdr (P35918) (Balb/c female mice) [Mus musculus]; Kdr (O08775) (female Sprague-Dawley rats) [Rattus norvegicus]
Harmange 2008, Names used: Flk-1 [Mus musculus]; KDR [Mus musculus, Homo sapiens, Rattus norvegicus]; vascular endothelial growth factor receptor [Mus musculus, Homo sapiens, Rattus norvegicus]; VEGF receptor [Mus musculus, Homo sapiens, Rattus norvegicus]; VEGFR-2 [Mus musculus, Homo sapiens, Rattus norvegicus]
Weiss 2008, Protein: KDR (P35968)
Weiss 2008, Names used: KDR; vascular endothelial growth factor receptor; VEGFR-2
Hu 2008, Protein: KDR (P35968) [Homo sapiens]; Kit (P05532) (C57BL/6 mice) [Mus musculus, Mus musculus C57BL/6]
Hu 2008, Names used: c-kit [Mus musculus]; KDR [Homo sapiens]; receptor tyrosine kinase c-Kit [Mus musculus, Homo sapiens]